MNXR130319: phosphoribosylglycinamide formyltransferase 1

Reaction: N(2)-formyl-N(1)-(5-phospho-beta-D-ribosyl)glycinamide (MNXM1094915) + 5,8-Dideazafolate hexaglutamate (MNXM166523) = N(1)-(5-phospho-beta-D-ribosyl)glycinamide (MNXM1104522) + 10-Formyl-5,8-dideazafolate hexaglutamate (MNXM165510)
Not balanced or not checked.
Compounds:
- N(2)-formyl-N(1)-(5-phospho-beta-D-ribosyl)glycinamide (MNXM1094915; chebi:147286), C8H13N2O9P, charge -2, SMILES O=CNCC(=O)N[C@@H]1O[C@H](COP(=O)([O-])[O-])[C@@H](O)[C@H]1O
- 5,8-Dideazafolate hexaglutamate (MNXM166523; sabiorkM:26265)
- N(1)-(5-phospho-beta-D-ribosyl)glycinamide (MNXM1104522; chebi:143788), C7H14N2O8P, charge -1, SMILES [NH3+]CC(=O)N[C@@H]1O[C@H](COP(=O)([O-])[O-])[C@@H](O)[C@H]1O
- 10-Formyl-5,8-dideazafolate hexaglutamate (MNXM165510; sabiorkM:26266)
EC numbers: 2.1.2.2 (phosphoribosylglycinamide formyltransferase 1)

The same reaction in each source database:
- SABIO-RK 11220: 5'-Phosphoribosylglycinamide + 10-Formyl-5,8-dideazafolate hexaglutamate = 5'-Phosphoribosyl-N-formylglycinamide + 5,8-Dideazafolate hexaglutamate
